C1b-C2b:*-*:C1a+C1b-C1a+C2b; C1b-C2b:*-*:C1b+C5a-C2b+C5a
KEGG reaction class RC00076 (atom-type changes at the reaction centre, the different atoms and the matched atoms)

Substrate-product pairs:
But-2-enoyl-[acyl-carrier protein] / Butyryl-[acp]
Butanoyl-CoA / Crotonoyl-CoA

Reactions:
Butyryl-[acp] + NADP+ <=> But-2-enoyl-[acyl-carrier protein] + NADPH + H+ (R04430)
Butanoyl-CoA + 2 NAD+ + 2 Reduced ferredoxin <=> Crotonoyl-CoA + 2 NADH + 2 Oxidized ferredoxin (R11675)
Butanoyl-CoA + NADP+ <=> Crotonoyl-CoA + NADPH + H+ (R09738)
Butyryl-[acp] + NAD+ <=> But-2-enoyl-[acyl-carrier protein] + NADH + H+ (R04429)
Butanoyl-CoA + NAD+ <=> Crotonoyl-CoA + NADH + H+ (R01171)
Butanoyl-CoA + FAD <=> FADH2 + Crotonoyl-CoA (R01175)

Pathways:
Fatty acid biosynthesis (rn00061)
Fatty acid degradation (rn00071)
Lysine degradation (rn00310)
Butanoate metabolism (rn00650)
Metabolic pathways (rn01100)
Biosynthesis of secondary metabolites (rn01110)
Microbial metabolism in diverse environments (rn01120)
Carbon metabolism (rn01200)
Fatty acid metabolism (rn01212)

Orthologs:
enoyl-[acyl-carrier protein] reductase I [EC:1.3.1.9 1.3.1.10] (K00208)
enoyl-[acyl-carrier protein] reductase / trans-2-enoyl-CoA reductase (NAD+) [EC:1.3.1.9 1.3.1.44] (K00209)
acyl-CoA oxidase [EC:1.3.3.6] (K00232)
butyryl-CoA dehydrogenase [EC:1.3.8.1] (K00248)
acyl-CoA dehydrogenase [EC:1.3.8.7] (K00249)
fatty acid synthase, animal type [EC:2.3.1.85] (K00665)
fatty acid synthase subunit beta, fungi type [EC:2.3.1.86] (K00668)
enoyl-[acyl-carrier protein] reductase II [EC:1.3.1.9] (K02371)
acyl-CoA dehydrogenase [EC:1.3.99.-] (K06445)
mitochondrial enoyl-[acyl-carrier protein] reductase / trans-2-enoyl-CoA reductase [EC:1.3.1.- 1.3.1.38] (K07512)
short-chain 2-methylacyl-CoA dehydrogenase [EC:1.3.8.5] (K09478)
enoyl-[acyl-carrier protein] reductase III [EC:1.3.1.104] (K10780)
fatty acid synthase, bacteria type [EC:2.3.1.-] (K11533)
crotonyl-CoA reductase [EC:1.3.1.86] (K17829)
